CENPX: pathway-derived functional interactions
Reactome functional interaction network. Organism: Homo sapiens.

CENPX acts on [catalysis, same complex, shared input] RPS27A, UBA52, UBB, UBC.
CENPX inhibits (-) and is acted on by [activation, inhibition] ILF3, PRKRA.
CENPX is acted on by [activation, same complex, shared input] EIF2AK2.
CENPX is acted on by [expression control, same reaction] STAT3.
CENPX is acted on by [expression control] RAD21, USF1.
CENPX is functionally linked, without direction, to [catalysis, inhibition] USP1, WDR48.
CENPX is functionally linked, without direction, to [same complex, same reaction, shared input] NPM1.
CENPX is functionally linked, without direction, to [same complex, shared input] ATR, ATRIP, CENPA, DCLRE1A, EME1, ERCC1, ERCC4, FAAP100, FAAP20, FAAP24, FAN1, FANCA, FANCB, FANCC, FANCD2, FANCE, FANCF, FANCG, FANCI, FANCL, FANCM, H4C1, HJURP, MIS18A, MIS18BP1, MUS81, OIP5, RBBP4, RBBP7, RPA1, RPA2, RPA3, RSF1, RUVBL1, SLX1A, SLX4, SMARCA5, UBE2T.
CENPX is functionally linked, without direction, to [same complex] CENPC, CENPH, CENPI, CENPK, CENPL, CENPM, CENPN, CENPO, CENPP, CENPQ, CENPS, CENPT, CENPU, CENPW, HSPA1B, HSPA8, ITGB3BP, KNL1.
CENPX is functionally linked, without direction, to [same reaction] ADAR, DNAJC3, DUS2, NCK1, SPHK1, STAT1, TARBP2.